sorting nexin-5/6/32
KEGG ortholog K17920
Symbol: SNX5_6_32

## Pathways
- Endocytosis (map04144)

## Functional classification
- KEGG Orthology (KO) > Brite Hierarchies > Protein families: genetic information processing > Membrane trafficking
- KEGG Orthology (KO) > Brite Hierarchies > Protein families: signaling and cellular processes > Domain-containing proteins not elsewhere classified
- Membrane trafficking > Endocytosis > Macropinocytosis > Sorting nexins
- Domain-containing proteins not elsewhere classified > Phox homology (PX) domain-containing proteins > Sorting nexins

## Genes in model organisms
- Homo sapiens (human): SNX32, SNX5, SNX6
- Mus musculus (house mouse): Snx32, Snx5, Snx6
- Drosophila melanogaster (fruit fly): Snx6
- Caenorhabditis elegans (nematode): snx-6
- Rattus norvegicus (rat): Snx5, Snx32, Snx6
- Danio rerio (zebrafish): snx5, si:dkey-28n18.9, snx6

## References
- Lim JP et al. A role for SNX5 in the regulation of macropinocytosis. BMC Cell Biol 9:58 (2008) doi:10.1186/1471-2121-9-58
- Hong Z et al. The retromer component SNX6 interacts with dynactin p150(Glued) and mediates endosome-to-TGN transport. Cell Res 19:1334-49 (2009) doi:10.1038/cr.2009.130
- Seet LF and Hong W. The Phox (PX) domain proteins and membrane traffic. Biochim Biophys Acta 1761:878-96 (2006) doi:10.1016/j.bbalip.2006.04.011
